Pathway figure: Exploring the Therapeutic Mechanism of Jianpi Zhidong Decoction on Tourette Syndrome Based on Proteomics and Network Pharmacology
Paper: Exploring the Therapeutic Mechanism of Jianpi Zhidong Decoction on Tourette Syndrome Based on Proteomics and Network Pharmacology. Ning Zhang, et al. Drug Des Devel Ther. 2025;19(NA). PMC12034289, F10

Caption: JPZDD could improve tic symptom by inhibiting PI3K/AKT/mTOR signaling pathway
